FHN1 (SGD:S000003363)
Organism: Saccharomyces cerevisiae S288C
Type: Gene Ontology causal activity model

Annotated activities:
- FHN1 has no recorded molecular function [no data found: GO_REF:0000015]
- FHN1 acts in protein localization to plasma membrane [sequence similarity: PMID 20581291]
Other statements:
- FHN1 (located in cell periphery) [high throughput direct assay: PMID 26928762]